Relations of Homo sapiens RPL21P80 in Comparative Toxicogenomics Database, through Pathway Commons

RPL21P80 is affected by chloropicrin [PMID 26352163].